RHEA:69911: adenosine(out) + 2 Na(+)(out) = adenosine(in) + 2 Na(+)(in)

Left side:
- adenosine (outside): CHEBI:16335; formula C10H13N5O4, charge 0; SMILES Nc1ncnc2c1ncn2[C@@H]1O[C@H](CO)[C@@H](O)[C@H]1O
- 2 x Na(+) [sodium(1+)] (outside): CHEBI:29101; formula Na, charge 1; SMILES [Na+]
Right side:
- adenosine (inside): CHEBI:16335; formula C10H13N5O4, charge 0; SMILES Nc1ncnc2c1ncn2[C@@H]1O[C@H](CO)[C@@H](O)[C@H]1O
- 2 x Na(+) [sodium(1+)] (inside): CHEBI:29101; formula Na, charge 1; SMILES [Na+]
Reaction SMILES (left to right): NC1=C2N=CN([C@@H]3O[C@H](CO)[C@@H](O)[C@H]3O)C2=NC=N1.[Na+].[Na+]>>NC1=C2N=CN([C@@H]3O[C@H](CO)[C@@H](O)[C@H]3O)C2=NC=N1.[Na+].[Na+]
Status: approved, transport across a membrane, chemically balanced.

Enzymes curated in Swiss-Prot (4 proteins, 4 organisms):
- Homo sapiens (Human): SLC28A3, Solute carrier family 28 member 3 (Q9HAS3; experimental; PMID:11032837)
- Mus musculus (Mouse): Slc28a3, Solute carrier family 28 member 3 (Q9ERH8; experimental; PMID:11032837)
- Eptatretus stoutii (Pacific hagfish): SLC28A3, Solute carrier family 28 member 3 (Q9UA35; by similarity)
- Rattus norvegicus (Rat): Slc28a3, Solute carrier family 28 member 3 (Q8VIH3; by similarity)

Literature: PMID:11032837, PMID:17453413
